A KEGG ortholog group

Reactions catalysed:
(R)-S-Lactoylglutathione <=> Glutathione + Methylglyoxal (R02530)

Pathways:
Pyruvate metabolism (map00620)
Metabolic pathways (map01100)

Functional classification:
Enzymes > 4. Lyases > 4.4  Carbon-sulfur lyases > 4.4.1  Carbon-sulfur lyases (only sub-subclass identified to date) > 4.4.1.5  this ortholog

Name of this ortholog: lactoylglutathione lyase
KEGG ortholog K01759
Symbol: GLO1, gloA
EC: 4.4.1.5

Genes in model organisms:
Homo sapiens (human): GLO1
Mus musculus (house mouse): Glo1
Drosophila melanogaster (fruit fly): Glo1
Saccharomyces cerevisiae (budding yeast): GLO1
Arabidopsis thaliana (thale cress): AT1G08110, GLX1, AT1G67280
Escherichia coli K-12 MG1655: gloA
Bacillus subtilis subsp. subtilis 168: ysfE, ywbC, yyaH
Rattus norvegicus (rat): Glo1
Danio rerio (zebrafish): glo1
Schizosaccharomyces pombe (fission yeast): glo1
Oryza sativa japonica (Japanese rice): 4329021, 4338161, 4338324, GLYI-11
Pseudomonas aeruginosa PAO1: gloA2, gloA1, gloA3
Synechocystis sp. PCC 6803: slr0381

Cross-references:
COG: COG0346
GO: 0004462

References:
Inoue Y and Kimura A. Identification of the structural gene for glyoxalase I from Saccharomyces cerevisiae. J Biol Chem 271:25958-65 (1996) PMID:8824231
